MNXR162959: reaction in the MetaNetX namespace

Reaction: thioredoxin disulfide = Thioredoxin
Not balanced or not checked.

The same reaction in each source database:
- BiGG THIH: 2 H+ + Oxidized thioredoxin = Reduced thioredoxin
